# NONO-PSPC1 RNA-binding complex
Organism: Homo sapiens
Complex Portal accession: CPX-889
Assembly: Heterodimer

RNA-binding complex which is a core component of paraspeckles, discrete subnuclear bodies in the interchromatin nucleoplasmic space, often located adjacent to nuclear specks. Biogenesis and structural integrity of paraspeckles mainly depend on the interaction of NONO, SFPQ, and PSPC1 homo/heterodimers with the long non-coding RNA nuclear-enriched autosomal non-coding transcripts (NEAT1). The complex plays a role in several nuclear processes, such as pre-mRNA splicing, DNA repair, and transcriptional regulation

Properties: The interaction interface is distributed in an extended manner throughout both proteins, with multiple domains contributing to dimer formation. The heterodimer is a pseudosymmetrical dimer, with the second RRM domain (RRM2), NOPS, and coiled-coiled domains of each protein providing the major dimerization interface through largely hydrophobic interactions, PSPC1 and NONO proteins form an extensively intertwined dimer with a right-handed anti-parallel coiled-coil region.

Gene Ontology: paraspeckles (GO:0042382); RNA binding (GO:0003723); RNA polymerase II transcription regulator complex (GO:0090575)

Components:
1. NONO (Non-POU domain-containing octamer-binding protein, UniProt Q15233), 1 copy
2. PSPC1 (Paraspeckle component 1, UniProt Q8WXF1), 1 copy

hu.MAP: huMAP3_09275.1, huMAP3_08040.1
Evidence: physical interaction evidence used in manual assertion (ECO:0000353); wwpdb:3sde
References: PMID 22416126, PMID 35886974